Relations of Homo sapiens TMEM131L in Comparative Toxicogenomics Database, through Pathway Commons

TMEM131L is affected by (-)-epigallocatechin 3-gallate [PMID 22079256]; Delta(9)-tetrahydrocannabinol [PMID 29691375]; N(alpha)-methyl-L-tryptophan [PMID 31054353]; all-trans-retinoic acid [PMID 21934132]; aristolochic acid A [PMID 33212167]; atrazine [PMID 22378314]; benzo[a]pyrene [PMID 27901495]; benzo[a]pyrene diol epoxide I [PMID 20382639]; bisphenol A [PMID 33391824]; cisplatin [PMID 27392435, 27594783]; cyclosporin A [PMID 25562108]; lead(0) [PMID 28903495]; melphalan [PMID 22363485]; methylmercury chloride [PMID 27188386]; nickel atom [PMID 24768652, 25583101]; polychlorobiphenyl [PMID 21334430]; potassium chromate [PMID 22079256]; quercetin [PMID 21632981]; ribonucleotide; sodium arsenite [PMID 28595984, 29361514, 34032870]; sunitinib [PMID 31533062]; temozolomide [PMID 31758290]; trichostatin A [PMID 24935251]; urethane [PMID 28818685]; valproic acid [PMID 24935251, 29154799].